GRIK2
Organism: Homo sapiens
Identifier: Q13002
Protein name: Glutamate receptor ionotropic, kainate 2

Regulation collected from pathway and interaction resources:
- PRKAA1 (5'-AMP-activated protein kinase catalytic subunit alpha-1) acts on GRIK2 [HPRD, HPRD-phos, PhosphoPoint, PhosphoSite, iPTMnet, phosphoELM; PMID 8094892, 8163463, 93174282]
- GLS2+SLC17A6 complex acts on GRIK2 [CellChatDB, CellPhoneDB; PMID 14612154, 24155668]
- GLS2+SLC17A7 complex acts on GRIK2 [CellChatDB, CellPhoneDB; PMID 14612154, 24155668]
- GLS2+SLC17A8 complex acts on GRIK2 [CellChatDB, CellPhoneDB; PMID 14612154, 24155668]
- GLS2+SLC1A1 complex acts on GRIK2 [CellChatDB, CellPhoneDB; PMID 14612154, 24155668]
- GLS2+SLC1A2 complex acts on GRIK2 [CellChatDB, CellPhoneDB; PMID 14612154, 24155668]
- GLS2+SLC1A3 complex acts on GRIK2 [CellChatDB, CellPhoneDB; PMID 14612154, 24155668]
- GLS2+SLC1A6 complex acts on GRIK2 [CellChatDB, CellPhoneDB; PMID 14612154, 24155668]
- GLS2+SLC1A7 complex acts on GRIK2 [CellChatDB, CellPhoneDB; PMID 14612154, 24155668]
- GLS+SLC17A6 complex acts on GRIK2 [CellChatDB, CellPhoneDB; PMID 14612154, 24155668]
- GLS+SLC17A7 complex acts on GRIK2 [CellChatDB, CellPhoneDB; PMID 14612154, 24155668]
- GLS+SLC17A8 complex acts on GRIK2 [CellChatDB, CellPhoneDB; PMID 14612154, 24155668]
- GLS+SLC1A1 complex acts on GRIK2 [CellChatDB, CellPhoneDB; PMID 14612154, 24155668]
- GLS+SLC1A2 complex acts on GRIK2 [CellChatDB, CellPhoneDB; PMID 14612154, 24155668]
- GLS+SLC1A3 complex acts on GRIK2 [CellChatDB, CellPhoneDB; PMID 14612154, 24155668]
- GLS+SLC1A6 complex acts on GRIK2 [CellChatDB, CellPhoneDB; PMID 14612154, 24155668]
- GLS+SLC1A7 complex acts on GRIK2 [CellChatDB, CellPhoneDB; PMID 14612154, 24155668]
- CASK (Peripheral plasma membrane protein CASK) acts on GRIK2 [HPRD, PhosphoPoint; PMID 12151522]
- CUL3+RBX1+SKP1 complex inhibits GRIK2 [SIGNOR; PMID 17062563]
- KLHL17 (Kelch-like protein 17) inhibits GRIK2 [SIGNOR; PMID 17062563]
- PRKACA (cAMP-dependent protein kinase catalytic subunit alpha) activates GRIK2 [HPRD, PhosphoSite, SIGNOR, iPTMnet, phosphoELM; PMID 8094892]
- PRKCA (Protein kinase C alpha type) acts on GRIK2 [PhosphoSite, iPTMnet; PMID 22522402]
- PRKN (E3 ubiquitin-protein ligase parkin) inhibits GRIK2 [SIGNOR; PMID 25316086]
- SRC (Proto-oncogene tyrosine-protein kinase Src) activates GRIK2 [PhosphoSite, SIGNOR, iPTMnet; PMID 25201974]
- Signalling regulators without a cited paper, each acts on GRIK2: PRKX, PRKY [HPRD, PhosphoSite, phosphoELM]
- FOXP3 (Forkhead box protein P3) regulates transcription of GRIK2 [HTRIdb; PMID 20554955]
- Phosphorylation at Tyr590 by SRC [PhosphoSite, SIGNOR; PMID 25201974]
- Phosphorylation at Ser697 by PRKACA [PhosphoSite, phosphoELM]; PRKX [PhosphoSite, phosphoELM]; PRKY [PhosphoSite, phosphoELM]
- Phosphorylation at Ser715 by PRKAA1 [HPRD, KEA, phosphoELM; PMID 8094892, 8163463, 93174282]; PRKACA [HPRD, SIGNOR, phosphoELM; PMID 8094892]; PRKX [HPRD, phosphoELM]; PRKY [HPRD, phosphoELM]
- Phosphorylation at Ser868 by PRKCA [PhosphoSite]
- Binding partners, no direction known: DLG4 [HINT, HPRD; PMID 11744724, 12597860, 9808460, 11276111]; GRIK2 [HINT, HPRD; PMID 21893069, 29058671, 12597860]; GRIK5 [BioGRID, HPRD; PMID 15583001, 8288598, 9466455]; PICK1 [BioGRID, HPRD, Lit-BM-17; PMID 18692513, 12597860]; SDCBP [HINT, HPRD, Lit-BM-17; PMID 11891216, 12597860]

Intercellular roles and location: cell surface, extracellular, intracellular, ion channel, plasma membrane, receptor, transmembrane, transporter